Biphenyl degradation in Paraburkholderia xenovorans (strain LB400)

Class: Xenobiotic degradation

Member: Biphenyl dioxygenase system ferredoxin--NAD(+) reductase component, gene bphG (Bxeno_C1127), UniProt P37337, EC 1.18.1.3
  2 reduced [2Fe-2S]-[ferredoxin] + NAD(+) + H(+) = 2 oxidized [2Fe-2S]-[ferredoxin] + NADH [RHEA:16521]
  Cofactors: FAD
  Function: Part of the electron transfer component of biphenyl dioxygenase, transfers electrons from ferredoxin (BphF) to NADH.

Sub-pathway: 2-hydroxy-2,4-pentadienoate and benzoate from biphenyl
Step 1 of 4: Biphenyl dioxygenase subunit alpha, gene bphA (Bxeno_C1131), UniProt P37333, EC 1.14.12.18
  biphenyl + NADH + O2 + H(+) = (2R,3S)-3-phenylcyclohexa-3,5-diene-1,2-diol + NAD(+) [RHEA:18165]
  Cofactors: [2Fe-2S] cluster, Fe cation
Step 1 of 4: Biphenyl dioxygenase subunit beta, gene bphE (Bxeno_C1130), UniProt P37334, EC 1.14.12.18
  biphenyl + NADH + O2 + H(+) = (2R,3S)-3-phenylcyclohexa-3,5-diene-1,2-diol + NAD(+) [RHEA:18165]
  Function: The beta subunit may be responsible for the substrate specificity of the enzyme.
Step 2 of 4: Cis-2,3-dihydrobiphenyl-2,3-diol dehydrogenase, gene bphB (Bxeno_C1126), UniProt P47227, EC 1.3.1.56
  (2R,3S)-3-phenylcyclohexa-3,5-diene-1,2-diol + NAD(+) = biphenyl-2,3-diol + NADH + H(+) [RHEA:17033]
Step 3 of 4: Biphenyl-2,3-diol 1,2-dioxygenase, gene bphC (Bxeno_C1125), UniProt P47228, EC 1.13.11.39
  biphenyl-2,3-diol + O2 = 2-hydroxy-6-oxo-6-phenylhexa-2,4-dienoate + H(+) [RHEA:14413]
  Cofactors: Fe(2+)
  Function: Shows a preference for catechols with groups immediately adjacent to the hydroxyl substituents.
Step 4 of 4: 2-hydroxy-6-oxo-6-phenylhexa-2,4-dienoate hydrolase, gene bphD (Bxeno_C1120), UniProt P47229, EC 3.7.1.8
  2,6-dioxo-6-phenylhexa-3-enoate + H2O = 2-oxopent-4-enoate + benzoate + H(+) [RHEA:17161]
  Regulation: Inhibited by 3-Cl HOPDA.
  Function: Catalyzes an unusual C-C bond hydrolysis of 2-hydroxy-6-oxo-6-phenylhexa-2,4-dienoic acid (HOPDA) to produce benzoic acid and 2-hydroxy-2,4-pentadienoic acid (HPD).
